Organism: Malbranchea aurantiaca RRC1813
Core enzymes: NRPS, PT (DMATS), PT (DMATS)

Genes, in cluster order
- malA (AGA37261.1; 667 aa, -): FAD-dependent halogenase MalA
- malB (AGA37262.1; 403 aa, +): DMATS-type prenyltransferase MalB
- malC (AGA37263.1; 264 aa, +): short-chain dehydrogenase/reductase/Diels-Alderase MalC
- malD (AGA37264.1; 336 aa, -): short-chain dehydrogenase/reductase MalD
- malE (AGA37265.1; 438 aa, +): DMATS-type prenyltransferase MalE
- malF (AGA37266.1; 590 aa, -): FAD-linked oxidoreductase MalF
- malG (AGA37267.1; 2345 aa, +): nonribosomal peptide synthetase MalG

References: PMID 23213353, doi:10.1039/C2MD20029E

The cluster makes malbrancheamide (FunBGCs FBGC00356).